Reaction class: N1x-N1y:*-O1b:C1y+C2y-C1y+C2y
KEGG reaction class RC03615 (atom-type changes at the reaction centre, the different atoms and the matched atoms)

## Substrate-product pairs
  Preguanitoxin / Preguanitoxin N-oxide

## Reactions
  Preguanitoxin + Oxygen + NADPH + H+ <=> Preguanitoxin N-oxide + NADP+ + H2O (R13742)

## Pathways
  Biosynthesis of various other secondary metabolites (rn00997)
  Metabolic pathways (rn01100)
  Biosynthesis of secondary metabolites (rn01110)

## Orthologs
  preguanitoxin N-hydroxylase [EC:1.14.13.-] (K29195)
